Regulated entity: alpha-aminoacyl-tRNA
Type: small molecule
Organism: Homo sapiens
Identifier: CHEBI:2651

Curated causal relations that act on it:
1. CARS1 (Cysteine--tRNA ligase, cytoplasmic) up-regulates the quantity of alpha-aminoacyl-tRNA (small molecule) by chemical modification.
  Evidence (PMID 14660560; Homo sapiens): Aminoacyl-tRNA synthetases (aaRSs)1 are a family of ancient enzymes that catalyze amino acid activation by ATP and the subsequent aminoacylation to its cognate tRNA.
2. GARS1 (Glycine--tRNA ligase) up-regulates the quantity of alpha-aminoacyl-tRNA (small molecule) by chemical modification.
  Evidence (PMID 14660560; Homo sapiens): Aminoacyl-tRNA synthetases (aaRSs)1 are a family of ancient enzymes that catalyze amino acid activation by ATP and the subsequent aminoacylation to its cognate tRNA.
3. HARS1 (Histidine--tRNA ligase, cytoplasmic) up-regulates the quantity of alpha-aminoacyl-tRNA (small molecule) by chemical modification.
  Evidence (PMID 14660560; Homo sapiens): Aminoacyl-tRNA synthetases (aaRSs)1 are a family of ancient enzymes that catalyze amino acid activation by ATP and the subsequent aminoacylation to its cognate tRNA.
4. Multiaminoacyl-tRNA synthetase (complex: EEF1E1, EPRS1, DARS1, IARS1, QARS1, RARS1, MARS1, AIMP1, AIMP2, KARS1, LARS1) up-regulates the quantity of alpha-aminoacyl-tRNA (small molecule) by chemical modification.
  Evidence (PMID 14660560; Homo sapiens): Aminoacyl-tRNA synthetases (aaRSs)1 are a family of ancient enzymes that catalyze amino acid activation by ATP and the subsequent aminoacylation to its cognate tRNA.
5. SARS1 (Serine--tRNA ligase, cytoplasmic) up-regulates the quantity of alpha-aminoacyl-tRNA (small molecule) by chemical modification.
  Evidence (PMID 14660560; Homo sapiens): Aminoacyl-tRNA synthetases (aaRSs)1 are a family of ancient enzymes that catalyze amino acid activation by ATP and the subsequent aminoacylation to its cognate tRNA.
6. TARS1 (Threonine--tRNA ligase 1, cytoplasmic) up-regulates the quantity of alpha-aminoacyl-tRNA (small molecule) by chemical modification.
  Evidence (PMID 14660560; Homo sapiens): Aminoacyl-tRNA synthetases (aaRSs)1 are a family of ancient enzymes that catalyze amino acid activation by ATP and the subsequent aminoacylation to its cognate tRNA.
7. VARS1 (Valine--tRNA ligase) up-regulates the quantity of alpha-aminoacyl-tRNA (small molecule) by chemical modification.
  Evidence (PMID 14660560; Homo sapiens): Aminoacyl-tRNA synthetases (aaRSs)1 are a family of ancient enzymes that catalyze amino acid activation by ATP and the subsequent aminoacylation to its cognate tRNA.
8. WARS1 (Tryptophan--tRNA ligase, cytoplasmic) up-regulates the quantity of alpha-aminoacyl-tRNA (small molecule) by chemical modification.
  Evidence (PMID 14660560; Homo sapiens): Aminoacyl-tRNA synthetases (aaRSs)1 are a family of ancient enzymes that catalyze amino acid activation by ATP and the subsequent aminoacylation to its cognate tRNA.
9. YARS1 (Tyrosine--tRNA ligase, cytoplasmic) up-regulates the quantity of alpha-aminoacyl-tRNA (small molecule) by chemical modification.
  Evidence (PMID 14660560; Homo sapiens): Aminoacyl-tRNA synthetases (aaRSs)1 are a family of ancient enzymes that catalyze amino acid activation by ATP and the subsequent aminoacylation to its cognate tRNA.